MNXR178193: R132-RXN.c

Reaction: acetate (MNXM26) + ATP (MNXM3) + NH4(+) (MNXM729302) + Acceptor (MNXM8975) + H2O (WATER) = glycine (MNXM29) + a reduced two electron carrier (MNXM36) + ADP (MNXM40333) + phosphate (MNXM9)
Not balanced or not checked.
Compounds:
- acetate (MNXM26; chebi:30089), C2H3O2, charge -1, SMILES CC(=O)[O-]
- ATP (MNXM3; chebi:30616), C10H12N5O13P3, charge -4, SMILES NC1=NC=NC2=C1N=CN2[C@@H]1O[C@H](COP(=O)([O-])OP(=O)([O-])OP(=O)([O-])[O-])[C@@H](O)[C@H]1O
- NH4(+) (MNXM729302; chebi:28938), H4N, charge 1, SMILES [H][N+]([H])([H])[H]
- Acceptor (MNXM8975; keggC:C00028)
- H2O (WATER; mnx:WATER), H2O, charge 0, SMILES [H]O[H]
- glycine (MNXM29; chebi:57305), C2H5NO2, charge 0, SMILES [NH3+]CC(=O)[O-]
- a reduced two electron carrier (MNXM36; metacycM:Donor-H2), H4*, charge 0, SMILES [H][*]([H])([H])[H]
- ADP (MNXM40333; chebi:456216), C10H12N5O10P2, charge -3, SMILES NC1=NC=NC2=C1N=CN2[C@@H]1O[C@H](COP(=O)([O-])OP(=O)([O-])[O-])[C@@H](O)[C@H]1O
- phosphate (MNXM9; chebi:43474), HO4P, charge -2, SMILES [H]OP(=O)([O-])[O-]

The same reaction in each source database:
- ModelSEED rxn28124 (R132-RXN.c): ADP + Phosphate + Glycine + Donor-H2 = H2O + ATP + NH3 + Acetate + Acceptor
